Non-canonical polycomb repressive complex 1.5, RING1-YAF2-CKIIA1 variant
Organism: Homo sapiens
Complex Portal accession: CPX-7586
Also called: ncPRC1.5 complex; Non-canonical PRC1 complex

Acts as a transcriptional activator. Lacks ubiquitin ligase activity potentially due to phosphorylation by casein kinase 2. The neuronal transcription factor AUTS2, recruits the EP300 transcriptional co-activator to promote gene activation.

Properties: The RING1 and PCGF component associate through extensive contacts between partially hydrophilic surfaces of their RING fingers, forming a heterodimeric RING ubiquitin ligase.

Gene Ontology: chromatin (GO:0000785); heterochromatin formation (GO:0031507); PRC1 complex (GO:0035102); positive regulation of DNA-templated transcription (GO:0045893)

Components:
- the complex Casein kinase II complex, CSNK2A1 variant (CPX-914)
- RING1 (E3 ubiquitin-protein ligase RING1, UniProt Q06587)
- PCGF5 (Polycomb group RING finger protein 5, UniProt Q86SE9)
- YAF2 (YY1-associated factor 2, UniProt Q8IY57)
- AUTS2 (Autism susceptibility gene 2 protein, UniProt Q8WXX7)

All protein subunits: AUTS2, CSNK2A1, CSNK2B, PCGF5, RING1, YAF2
EC: 2.7.11.1
Rhea reactions: RHEA:46608, RHEA:17989
Evidence: biological system reconstruction evidence based on inference from background scientific knowledge used in manual assertion (ECO:0005547)
References: PMID 25519132, PMID 22325352, PMID 35431798, PMID 33202645